Nalbuphine Action Pathway
Source: PathBank, through Pathway Commons. Organism: Homo sapiens.
These relations were computed from reaction records, so a cited paper may support only one of the underlying steps.

Binary relations derived from the pathway's reactions:
Each of ABCC8, KCND2, KCNE2, KCNH2, KCNIP2 catalyses a step that precedes the step catalysed by ATP1A1, ATP1A2, ATP1A3, ATP1A4, ATP1B1, ATP1B2, ATP1B3, FXYD2 [PMID 2430951, 2477373, 2559024, 2838329, 8798450, 8918259 and 64 more].
ALG10B catalyses a step that precedes the step catalysed by ATP1A1, ATP1A2, ATP1A3, ATP1A4, ATP1B1, ATP1B2, ATP1B3, FXYD2.
Each of ATP1A1, ATP1A2, ATP1A3, ATP1A4, ATP1B1, ATP1B2, ATP1B3, FXYD2 catalyses a step that precedes the step catalysed by CHRNA4, CHRNB2, SCN10A, SCN1B, SCN5A [PMID 1309946, 1325650, 2430951, 2477373, 2559024, 2838329 and 51 more]; SNTA1, SNTB1, SNTB2.
Each of CHRNA4, CHRNB2 catalyses a step that precedes the step catalysed by ATP1A1, ATP1A2, ATP1A3, ATP1A4, ATP1B1, ATP1B2, ATP1B3, FXYD2 [PMID 1309946, 1325650, 2430951, 2477373, 2559024, 2838329 and 51 more].
Each of ABCC8, KCND2, KCNE2, KCNH2, KCNIP2 controls transport of the chemical potassium(1+) [PMID 9023774, 9230439, 9452476, 9831708, 10025409, 10219239 and 51 more].
ALG10B controls transport of the chemical potassium(1+).
Each of CACNA1A, CACNB1, GRIN1, GRIN2A, ORAI1 controls transport of the chemical calcium(2+) [PMID 1309948, 2457808, 2844759, 5961668, 6218823, 8107964 and 49 more].
Each of CACNA1C, CACNA2D2 controls transport of the chemical calcium(2+) [PMID 1309948, 2457808, 2844759, 5961668, 6218823, 7641683 and 63 more].
Each of CACNA1G, CACNA1H, GRIN3A, KCNQ2, KCNQ3, KCNQ4, KCNQ5 controls transport of the chemical calcium(2+).
Each of CHRNA4, CHRNB2 controls transport of the chemical sodium(1+) [PMID 1309946, 1325650, 7720699, 8626462, 8987816, 9037075 and 38 more]; potassium(1+); calcium(2+) [PMID 1309948, 2457808, 2844759, 5961668, 6218823, 8107964 and 49 more].
Each of SCN10A, SCN1B, SCN5A controls transport of the chemical sodium(1+) [PMID 1309946, 1325650, 7720699, 8626462, 8987816, 9037075 and 38 more].
Each of SNTA1, SNTB1, SNTB2 controls transport of the chemical sodium(1+).
Found in complexes with one another: ATP1A1, ATP1A2, ATP1A3, ATP1A4, ATP1B1, ATP1B2, ATP1B3, FXYD2 [PMID 14681455, 18075585, 19542013, 21228272, 25772291, 35803952 and 1 more].
Found in complexes with one another: CACNA1A, CACNA2D2, CACNB1.
Found in complexes with one another: GRIN1, GRIN2A, GRIN3A [PMID 14681455, 18184566, 19793963, 22246434, 24386575, 25556790 and 1 more].
Found in complexes with one another: CHRNA4, CHRNB2 [PMID 12202488].
Found in complexes with one another: KCND2, KCNIP2 [PMID 11747815, 14681455].
Found in complexes with one another: SCN10A, SCN1B.

Genes (36): ABCC8, ALG10B, ATP1A1, ATP1A2, ATP1A3, ATP1A4, ATP1B1, ATP1B2, ATP1B3, CACNA1A, CACNA1C, CACNA1G, CACNA1H, CACNA2D2, CACNB1, CHRNA4, CHRNB2, FXYD2, GRIN1, GRIN2A, GRIN3A, KCND2, KCNE2, KCNH2, KCNIP2, KCNQ2, KCNQ3, KCNQ4, KCNQ5, ORAI1, SCN10A, SCN1B, SCN5A, SNTA1, SNTB1, SNTB2
Small molecules (3): calcium(2+); potassium(1+); sodium(1+)